ADP-L-glycero-beta-D-manno-heptose biosynthesis in Escherichia coli O17:K52:H18 (strain UMN026 / ExPEC)

Class: Nucleotide-sugar biosynthesis

Sub-pathway: ADP-L-glycero-beta-D-manno-heptose from D-glycero-beta-D-manno-heptose 7-phosphate
Step 1 of 4: Bifunctional protein HldE, gene hldE (ECUMN_3534), UniProt B7ND40, EC 2.7.1.167, 2.7.7.70
  D-glycero-beta-D-manno-heptose 7-phosphate + ATP = D-glycero-beta-D-manno-heptose 1,7-bisphosphate + ADP + H(+) [RHEA:27473]
  D-glycero-beta-D-manno-heptose 1-phosphate + ATP + H(+) = ADP-D-glycero-beta-D-manno-heptose + diphosphate [RHEA:27465]
  Function: Catalyzes the phosphorylation of D-glycero-D-manno-heptose 7-phosphate at the C-1 position to selectively form D-glycero-beta-D-manno-heptose-1,7-bisphosphate.
  Function: Catalyzes the ADP transfer from ATP to D-glycero-beta-D-manno-heptose 1-phosphate, yielding ADP-D-glycero-beta-D-manno-heptose.
  Evidence for the pathway: by sequence model
Step 3 of 4: Bifunctional protein HldE, gene hldE (ECUMN_3534), UniProt B7ND40, EC 2.7.1.167, 2.7.7.70
  D-glycero-beta-D-manno-heptose 7-phosphate + ATP = D-glycero-beta-D-manno-heptose 1,7-bisphosphate + ADP + H(+) [RHEA:27473]
  D-glycero-beta-D-manno-heptose 1-phosphate + ATP + H(+) = ADP-D-glycero-beta-D-manno-heptose + diphosphate [RHEA:27465]
  Function: Catalyzes the phosphorylation of D-glycero-D-manno-heptose 7-phosphate at the C-1 position to selectively form D-glycero-beta-D-manno-heptose-1,7-bisphosphate.
  Function: Catalyzes the ADP transfer from ATP to D-glycero-beta-D-manno-heptose 1-phosphate, yielding ADP-D-glycero-beta-D-manno-heptose.
  Evidence for the pathway: by sequence model
Step 4 of 4: ADP-L-glycero-D-manno-heptose-6-epimerase, gene hldD (ECUMN_4136), UniProt B7NES6, EC 5.1.3.20
  ADP-D-glycero-beta-D-manno-heptose = ADP-L-glycero-beta-D-manno-heptose [RHEA:17577]
  Cofactors: NADP(+)
  Evidence for the pathway: by sequence model
